Organism: Bos taurus
Type: enzyme
General function: Energy production and conversion

## Associated metabolites
Copper

Protein: Cytochrome c oxidase subunit 2 (UniProt A1XEE6, BMDBP00657)